MNXR156111: 3 hydroxyacyl CoA dehydratase 3 hydroxy 6Z dodedecenyl CoA

Reaction: S 3 hydroxy 6Z dodedecenyl CoA (MNXM1091775) = Trans cis dodedec 2 6 dienoyl CoA (MNXM1092821) + H2O (WATER)
Not balanced or not checked.
Compounds:
- S 3 hydroxy 6Z dodedecenyl CoA (MNXM1091775; biggM:3hdd6coa)
- Trans cis dodedec 2 6 dienoyl CoA (MNXM1092821; biggM:dd6_2_coa)
- H2O (WATER; mnx:WATER), H2O, charge 0, SMILES [H]O[H]

The same reaction in each source database:
- BiGG ECOAH37 (3 hydroxyacyl CoA dehydratase 3 hydroxy 6Z dodedecenyl CoA): H2O H2O + Trans cis dodedec 2 6 dienoyl CoA = S  3 hydroxy  6Z  dodedecenyl CoA
